Type: protein
Organism: Homo sapiens

Curated causal relations that act on it:
- calcium(2+) (small molecule) up-regulates the activity of [this protein] by chemical activation.
  Evidence (PMID 22535893; Homo sapiens): Cadherins are Ca(2+)-dependent cell-cell adhesion molecules that play critical roles in animal morphogenesis.
- CDX2 (Homeobox protein CDX-2) increases the expression of [this protein] by transcriptional regulation.
  Evidence (PMID 20568120; Homo sapiens, HEP-3B cell, MHCC-97 cell): The present study aims to identify the transcription factors which interact and regulate [this protein] promoter activity that might contribute to the up-regulation of [this protein] gene in human HCC we identified hepatic nuclear factor 1α (HNF1α) and caudal-related homeobox 2 (CDX2) binding sites at the proximal promoter region which modulate the [this protein] promoter activities in two HCC cell lines (Hep3B and MHCC97L)
- HNF1A (Hepatocyte nuclear factor 1-alpha) increases the expression of [this protein] by transcriptional regulation.
  Evidence (PMID 20568120; Homo sapiens, HEP-3B cell, MHCC-97 cell): The present study aims to identify the transcription factors which interact and regulate [this protein] promoter activity that might contribute to the up-regulation of [this protein] gene in human HCC we identified hepatic nuclear factor 1α (HNF1α) and caudal-related homeobox 2 (CDX2) binding sites at the proximal promoter region which modulate the [this protein] promoter activities in two HCC cell lines (Hep3B and MHCC97L)

Regulated entity: CDH17
Identifier: Q12864
Protein name: Cadherin-17